# Fenthion
KEGG compound C14420
Also called: MPP; 4-Methylmercapto-3-methylphenyl dimethyl thiophosphate

Properties
  Formula: C10H15O3PS2
  Exact mass: 278.02
  Mol weight: 278.3281

Classification
  Pesticides > Pesticides > Insecticides > Organophosphorus insecticides

Comment
  Same as: D07950

Cross-references
  CAS: 55-38-9
  PubChem: 17395420
  ChEBI: 34761
  NIKKAJI: J2.314K
